Organism: Homo sapiens
Source: iPTMnet

Substrates (phosphorylation sites) (4):
- SF1 (splicing factor 1): S20 (UniProt); PMID 10449420
- SLC6A4 (solute carrier family 6 member 4): T276 (UniProt); PMID 17913921
- PPP1R12A (protein phosphatase 1 regulatory subunit 12A): S692 (UniProt); S695 (UniProt); PMID 15194681
- PTS (6-pyruvoyltetrahydropterin synthase): S19 (UniProt); PMID 10531334

Enzyme: PKG (protein kinase cGMP-dependent 1)
